Pathway: heme A biosynthesis
Organism: Bacillus cereus (strain AH187)

Class: Porphyrin-containing compound metabolism

Sub-pathway: heme A from heme O
Step 1 of 1: Heme A synthase, gene ctaA (BCAH187_A4064), UniProt B7HMD0, EC 1.17.99.9
  Fe(II)-heme o + 2 A + H2O => Fe(II)-heme a + 2 AH2 [RHEA:63388]
  Cofactors: heme b
  Location: Cell membrane; Multi-pass membrane protein
  Function: Catalyzes the conversion of heme O to heme A by two successive hydroxylations of the methyl group at C8. The first hydroxylation forms heme I, the second hydroxylation results in an unstable dihydroxymethyl group, which spontaneously dehydrates, resulting in the formyl group of heme A.
  Evidence for the pathway: by sequence model
